Glutamine transport system permease protein glnP (glnP, b0810, UniProt P0AEQ6)

Organism: Escherichia coli K-12 MG1655
Location: Cell inner membrane; Multi-pass membrane protein
General function: Involved in transporter activity
Specific function: Part of the binding-protein-dependent transport system for glutamine; probably responsible for the translocation of the substrate across the membrane

Reactions:
L-Glutamine + Adenosine triphosphate + Water => Adenosine diphosphate + Phosphate + Hydrogen ion + L-Glutamine + ADP

Metabolites:
Adenosine triphosphate; ADP; D-Glutamine; Hydrogen ion; L-Glutamine; Phosphate; Water

Gene Ontology:
Component: cell part; integral to membrane; intrinsic to membrane; membrane; membrane part
Function: transporter activity
Process: establishment of localization; transport

References:
PMID 9278503, PMID 15919996, PMID 16738553, PMID 3027504, PMID 8905232